MNXR109068: protein-glycine,dihydroflavodoxin:S-adenosyl-L-methionine oxidoreductase (S-adenosyl-L-methionine cleaving)

Reaction: 5'-deoxyadenosine + [Pyruvate formate-lyase]-glycine radical + Flavodoxin semiquinone + L-methionine = S-adenosyl-L-methionine + Dihydroflavodoxin + C-Protein
Not balanced or not checked.
EC numbers: 1.97.1.4 ([formate-C-acetyltransferase]-activating enzyme)

The same reaction in each source database:
- KEGG R04710 (protein-glycine,dihydroflavodoxin:S-adenosyl-L-methionine oxidoreductase (S-adenosyl-L-methionine cleaving)): S-Adenosyl-L-methionine + Dihydroflavodoxin + Protein glycine <=> 5'-Deoxyadenosine + L-Methionine + Flavodoxin semiquinone + Protein glycin-2-yl radical
